ring-1,2-phenylacetyl-CoA epoxidase subunit PaaD
KEGG ortholog K02612
Symbol: paaD

[Reactions catalysed]
  Phenylacetyl-CoA + Oxygen + NADPH + H+ <=> 2-(1,2-Epoxy-1,2-dihydrophenyl)acetyl-CoA + H2O + NADP+ (R09838)

[Pathways]
  Phenylalanine metabolism (map00360)
  Metabolic pathways (map01100)
  Microbial metabolism in diverse environments (map01120)

[Modules]
  Phenylacetate degradation, phenylaxetate => acetyl-CoA/succinyl-CoA (M00878)

[Genes in model organisms]
  Escherichia coli K-12 MG1655: paaD

[Cross-references]
  COG: COG2151

[References]
  Ferrandez A et al. Catabolism of phenylacetic acid in Escherichia coli. Characterization of a new aerobic hybrid pathway. J Biol Chem 273:25974-86 (1998) PMID:9748275
  Teufel R et al. Bacterial phenylalanine and phenylacetate catabolic pathway revealed. Proc Natl Acad Sci U S A 107:14390-5 (2010) doi:10.1073/pnas.1005399107
  Teufel R et al. Studies on the mechanism of ring hydrolysis in phenylacetate degradation: a metabolic branching point. J Biol Chem 286:11021-34 (2011) doi:10.1074/jbc.M110.196667
